EC 3.4.24.26: pseudolysin (BRENDA) (part 1 of 3)
Reaction: Hydrolysis of proteins including elastin, collagen types III and IV, fibronectin and immunoglobulin A, generally with bulky hydrophobic group at P1'. Insulin B chain cleavage pattern identical to that of thermolysin, but specificity differs in other respects
Class: Hydrolases > Acting on peptide bonds (peptidases) > Metalloendopeptidases
Synonyms: More, EC 3.4.24.4, Pseudomonas elastase, Pseudomonas aeruginosa neutral metalloproteinase, elastase, PE, PASP, Neutral metalloproteinase, Pseudomonas aeruginosa elastase, LasB, PAE, Pseudomonas aeruginosa small protease, PsE, elastase B, Pseudomonas protease, EPa, elastolytic metalloproteinase, aeruginolysin, LepA, A2 elastase, ealastase LasB, LasB protease

Nishino, N.; Powers, J.C. Pseudomonas aeruginosa elastase. Development of a new substrate, inhibitors, and an affinity ligand (1980), J. Biol. Chem., 255, 3482-3486.
Organisms: Pseudomonas aeruginosa
Natural substrates and products: probably responsible for the tissue destruction observed during pulmonary and corneal infections by the pathogen organism Pseudomonas aeruginosa
Substrates and products: 2-Aminobenzoyl-Ala-Gly-Leu-Ala 4-nitrobenzylamide + H2O -> 2-Aminobenzoyl-Ala-Gly + Leu-Ala 4-nitrobenzylamide; benzyloxycarbonyl-Ala-Leu-Ala + H2O -> ?; furylacryloyl-Gly-Leu-NH2 + H2O -> furylacryloyl-Gly + Leu-NH2 (poor substrate)
Inhibitors (-): ClCH2CO-N-hydroxyleucine-Ala-Gly-NH2; not: ClCH2CO-N-hydroxyleucine-OCH3; peptides (containing the hydroxamic acid, N-hydroxypeptide and thiol functional groups); phosphoramidon
KM: 0.11 mM for 2-Aminobenzoyl-Ala-Gly-Leu-Ala 4-nitrobenzylamide
kcat: 100 s-1 for 2-Aminobenzoyl-Ala-Gly-Leu-Ala 4-nitrobenzylamide; 1100 s-1 for benzyloxycarbonyl-Ala-Leu-Ala

Black, W.J.; Quinn, F.; Tompkins, L.S. Legionella pneumophila zinc metalloprotease is structurally and functionally homologous to Pseudomonas aeruginosa elastase (1990), J. Bacteriol., 172, 2608-2613.
Organisms: Legionella pneumophila
Metals and ions: Zinc (contains zinc)
Inhibitors (-): Phosphoramidate; phosphoramidon
Localisation: extracellular
Molecular weight: 60780 Da (Legionella pneumophila, deduced from nucleotide sequence)

Morihara, K.; Tsuzuki, H. Pseudomonas aeruginosa elastase. Affinity chromatography and some properties as a metalloneutral proteinase (1975), Agric. Biol. Chem., 39, 1123-1128.
Organisms: Pseudomonas aeruginosa
Substrates and products: Benzyloxycarbonyl-Gly-Leu-Ala + H2O -> ?; Benzyloxycarbonyl-Gly-Leu-Gly + H2O -> ?; Benzyloxycarbonyl-Gly-Leu-Leu + H2O -> ?; Benzyloxycarbonyl-Gly-Leu-NH2 + H2O -> ?; Benzyloxycarbonyl-Gly-Leu-Phe + H2O -> ?; Benzyloxycarbonyl-Gly-Phe-NH2 + H2O -> ?; benzyloxycarbonyl-Phe-Leu-Ala + H2O -> ?; carbobenzoxy-Gly-Tyr-NH2 + H2O -> ?; specificity against aromatic or hydrophobic amino acid residues at the amino-side of the splitting point
Metals and ions: Zinc (contains zinc); Zinc (contains 0.9 atom Zn per molecule)
Inhibitors (-): 1,10-phenanthroline
KM: 1 mM for benzyloxycarbonyl-Gly-Leu-Phe; 1.8 mM for Benzyloxycarbonyl-Gly-Leu-Ala (benzyloxycarbonyl-Gly-Leu-Leu, benzyloxycarbonyl-Phe-Leu-Ala); 2 mM for Benzyloxycarbonyl-Gly-Tyr-NH2; 2.1 mM for Benzyloxycarbonyl-Gly-Phe-NH2; 2.8 mM for Benzyloxycarbonyl-Gly-Leu-Gly; 6.4 mM for Benzyloxycarbonyl-Gly-Leu-NH2
kcat: 17.4 s-1 for Benzyloxycarbonyl-Gly-Tyr-NH2; 23 s-1 for Benzyloxycarbonyl-Gly-Leu-NH2; 46.2 s-1 for Benzyloxycarbonyl-Gly-Leu-Gly; 47.6 s-1 for Benzyloxycarbonyl-Gly-Phe-NH2; 247 s-1 for Benzyloxycarbonyl-Phe-Leu-Ala; 640 s-1 for benzyloxycarbonyl-Gly-Leu-Phe; 890 s-1 for Benzyloxycarbonyl-Gly-Leu-Leu; 945 s-1 for Benzyloxycarbonyl-Gly-Leu-Ala

Morihara, K. Pseudolysin and other pathogen endopeptidases of thermolysin family (1995), Methods Enzymol., 248, 242-253.
Organisms: Pseudomonas aeruginosa, Vibrio cholerae serotype O1
Protein: similar enzyme produced by Vibrio cholerae [Vibrio cholerae serotype O1]
Substrates and products: 2-Aminobenzoyl-Ala-Gly-Leu-Ala 4-nitrobenzylamide + H2O -> 2-Aminobenzoyl-Ala-Gly + Leu-Ala 4-nitrobenzylamide [Pseudomonas aeruginosa]; 2-aminobenzoyl-Ala-Gly-Leu-Ala-4-nitrobenzylamide + H2O -> 2-aminobenzoyl-Ala-Gly + Leu-Ala-4-nitrobenzylamide [Vibrio cholerae serotype O1]; casein + H2O -> ? [Pseudomonas aeruginosa]; Denatured casein + H2O -> ? [Pseudomonas aeruginosa]; Denatured fibrin + H2O -> ? [Pseudomonas aeruginosa]; Denatured hemoglobin + H2O -> ? [Pseudomonas aeruginosa]; Denatured ovalbumin + H2O -> ? [Pseudomonas aeruginosa]; Elastin + H2O -> ? [Pseudomonas aeruginosa]; with synthetic substrates of the general structure benzyloxycarbonyl-Phe-Xaa-Ala, the Phe-Xaa bond is cleaved, the decreasing order of preference for Xaa is as follows: Phe, Leu, Tyr, Val, Ile [Pseudomonas aeruginosa]
Metals and ions: Zinc (essential for activity) [Pseudomonas aeruginosa]; Zinc (contains zinc) [Pseudomonas aeruginosa]; Zinc (contains 1 atom Zn per molecule) [Pseudomonas aeruginosa]
Inhibitors (-): 1,10-phenanthroline [Pseudomonas aeruginosa]; ClCH2CO-N-hydroxyleucine-Ala-Gly-NH2 [Pseudomonas aeruginosa]; EDTA [Pseudomonas aeruginosa]; diisopropyl fluorophosphate; not: ClCH2CO-N-hydroxyleucine-OCH3; tosyl-L-Phe chloromethyl ketone, PCMB [Pseudomonas aeruginosa]; peptides (containing the hydroxamic acid, N-hydroxypeptide and thiol functional groups) [Pseudomonas aeruginosa]; phosphoramidon [Pseudomonas aeruginosa]
KM: 0.11 mM for 2-Aminobenzoyl-Ala-Gly-Leu-Ala 4-nitrobenzylamide [Pseudomonas aeruginosa]; 0.11 mM for 2-aminobenzoyl-Ala-Gly-Leu-Ala-4-nitrobenzylamide [Vibrio cholerae serotype O1]
kcat: 100 s-1 for 2-Aminobenzoyl-Ala-Gly-Leu-Ala 4-nitrobenzylamide [Pseudomonas aeruginosa]
Source tissue: culture medium [Pseudomonas aeruginosa, Vibrio cholerae serotype O1]
Molecular weight: 33000 Da (Pseudomonas aeruginosa) [Pseudomonas aeruginosa]
pH optimum: 7-8 (casein, elastin) [Pseudomonas aeruginosa]
pH stability: 6-10 (4°C, 16 h, in presence of Ca2+ stable) [Pseudomonas aeruginosa]
Thermal stability: 70 °C (pH 7.0, 10 min, in presence of Ca2+ stable) [Pseudomonas aeruginosa]

Bever, R.A.; Iglewski, B.H. Molecular characterization and nucleotide sequence of the Pseudomonas aeruginosa elastase structural gene (1988), J. Bacteriol., 170, 4309-4314.
Organisms: Pseudomonas aeruginosa
Molecular weight: 53600 Da (Pseudomonas aeruginosa, deduced from nucleotide sequence)

Kessler, E.; Safrin, M.; Gustin, J.K.; Ohman, D.E. Elastase and the LasA protease of Pseudomonas aeruginosa are secreted with their propeptides (1998), J. Biol. Chem., 273, 30225-30231.
Organisms: Pseudomonas aeruginosa, Pseudomonas aeruginosa FRD740
Substrates and products: elastase propeptide + H2O -> elastase + ? (autocatalytically cleaved) [Pseudomonas aeruginosa, Pseudomonas aeruginosa FRD740]
Names used: elastase [Pseudomonas aeruginosa]

Mariencheck, W.I.; Alcorn, J.F.; Palmer, S.M.; Wright, J.R. Pseudomonas aeruginosa elastase degrades surfactant proteins A and D (2003), Am. J. Respir. Cell Mol. Biol., 28, 528-537.
Organisms: Pseudomonas aeruginosa
Protein: lasB (P14756)
Substrates and products: surfactant protein A + H2O -> ? (37°C); surfactant protein D + H2O -> ? (37°C)
Inhibitors (-): phosphoramidon
Subunits: x * 36000, SDS-PAGE
Molecular weight: 36000 Da (x * 36000, SDS-PAGE)
Names used: Pseudomonas aeruginosa elastase; Pseudomonas elastase

Dulon, S.; Leduc, D.; Cottrell, G.S.; D'Alayer, J.; Hansen, K.K.; Bunnett, N.W.; Hollenberg, M.D.; Pidard, D.; Chignard, M. Pseudomonas aeruginosa elastase disables proteinase-activated receptor 2 in respiratory epithelial cells (2005), Am. J. Respir. Cell Mol. Biol., 32, 411-419.
Organisms: Pseudomonas aeruginosa
Protein: lasB (P14756)
Natural substrates and products: PAR2 + H2O -> ? (product: i.e. proteinase-activated receptor 2, enzyme cleaves the N-terminal domain of PAR2 from the cell surface without triggering receptor endocytosis as trypsin does. Cleavage does not activate PAR2, but disarms the recptor for subsequent activation by trypsin)
Substrates and products: elastin-Congo red -> ?; proteinase-activated receptor 2 + H2O -> ? (the enzyme cleaves proteinase-activated receptor 2 to remove the extracellular Flag epitope)
Inhibitors (-): phosphoramidon (N-(alpha-rhamnopyranosyloxyhydroxyphosphinyl)-Leu-Trp)
Application: medicine (enzyme can silence the function of proteinase-activated receptor-2 in the respiratory tract, thereby altering the host innate defense mechanisms and respiratory functions, and thus contributing to the setting of a disease like cystic fibrosis)
Names used: elastolytic metalloproteinase; EPa; Pseudomonas aeruginosa elastase

Besson, C.; Saulnier, J.; Wallach, J.M. Synthetic peptide substrates for a conductimetric assay of Pseudomonas aeruginosa elastase (1996), Anal. Biochem., 237, 216-223.
Organisms: Pseudomonas aeruginosa
Protein: lasB (P14756)
Substrates and products: Ala-Ala-Ala-Phe-Ala + H2O -> ? (30°C, pH 8.6); Ala-Ala-Phe-Ala-NH2 + H2O -> ? (30°C, pH 8.6); carbobenzooxydialanine-leucylalaninamide + H2O -> ? (30°C, pH 8.6); carbobenzooxydialanine-phenylalanylalaninamide + H2O -> ? (30°C, pH 8.6); carbobenzooxydialanine-tyrosylalaninamide + H2O -> ? (30°C, pH 8.6); pentaalanine + H2O -> ? (30°C, pH 8.6); tetraalanine + H2O -> ? (30°C, pH 8.6)
KM: 0.09 mM for carbobenzooxydialanine-leucylalaninamide; 0.12 mM for carbobenzooxydialanine-phenylalanylalaninamide; 0.37 mM for trialanine-phenylalanylalanine; 0.38 mM for carbobenzooxydialanine-tyrosylalaninamide; 1.08 mM for dialanine-phenylalanylalaninamide; 4.4 mM for pentaalanine; 10.6 mM for tetraalanine
kcat: 106 s-1 for tetraalanine; 190 s-1 for carbobenzooxydialanine-leucylalaninamide; 224.4 s-1 for pentaalanine; 338.2 s-1 for carbobenzooxydialanine-tyrosylalaninamide; 406.8 s-1 for carbobenzooxydialanine-leucylalaninamide; 540 s-1 for dialanine-phenylalanylalaninamide; 769.6 s-1 for trialanine-phenylalanylalanine; 1032 s-1 for carbobenzooxydialanine-phenylalanylalaninamide
Names used: Pseudomonas aeruginosa elastase

Burns, F.R.; Paterson, C.A.; Gray, R.D.; Wells, J.T. Inhibition of Pseudomonas aeruginosa elastase and Pseudomonas keratitis using a thiol-based peptide (1990), Antimicrob. Agents Chemother., 34, 2065-2069.
Organisms: Pseudomonas aeruginosa
Protein: lasB (P14756) (strain PA-28)
Substrates and products: azocasein + H2O -> ?; furylacryloyl-glycyl-L-leucyl-L-alanine + H2O -> furylacryloyl-glycine + L-leucyl-L-alanine (25°C, pH 7.5)
Inhibitors (-): HSCH2(DL)CH[CH2CH(CH3)2]CO-Phe-Ala-NH2 (2 isomeric forms); no inhibition by gentamicin
Ki: 0.0003 mM for slowly eluting isomer of HSCH2(DL)CH[CH2CH(CH3)2]CO-Phe-Ala-NH2; 0.0004 mM for rapidly eluting isomer of HSCH2(DL)CH[CH2CH(CH3)2]CO-Phe-Ala-NH2
Application: medicine (the inhibitor may have a therapeutic application by delaying the progression of corneal destruction in Pseudomonas keratitis)
Names used: Pseudomonas aeruginosa elastase

Poncz, L. Substrate inhibition of Pseudomonas aeruginosa elastase by 3-(2-furyl)acryloyl-glycyl-L-phenylalanyl-L-phenylalanine (1988), Arch. Biochem. Biophys., 266, 508-515.
Organisms: Pseudomonas aeruginosa
Protein: lasB (P14756)
Substrates and products: 3-(2-furyl)acryloyl-glycyl-L-phenylalanyl-L-phenylalanine + H2O -> L-phenylalanyl-L-phenylalanine + 3-(2-furyl)acryloyl-glycine (at 37°C, pH 7.3)
Inhibitors (-): 3-(2-furyl)acryloyl-glycine; 3-(2-furyl)acryloyl-glycyl-L-phenylalanyl-L-phenylalanine; L-phenylalanyl-L-phenylalanine
Ki: 1.5 mM for L-phenylalanyl-L-phenylalanine; 4 mM for 3-(2-furyl)acryloyl-glycine; 5 mM for 3-(2-furyl)acryloyl-glycyl-L-phenylalanyl-L-phenylalanine
KM: 1.4 mM for 3-(2-furyl)acryloyl-glycyl-L-phenylalanyl-L-phenylalanine
kcat: 240 s-1 for 3-(2-furyl)acryloyl-glycyl-L-phenylalanyl-L-phenylalanine
Names used: Pseudomonas aeruginosa elastase

Padrines, M.; Bieth, J.G. Oxidized and Met358-->Leu mutated alpha 1-proteinase inhibitor as substrates of Pseudomonas aeruginosa elastase (1993), Biochim. Biophys. Acta, 1163, 61-66.
Organisms: Pseudomonas aeruginosa
Protein: lasB (P14756)
Substrates and products: 2-aminobenzoyl-Ala-Gly-Leu-Ala-4-nitrobenzylamide + H2O -> ? (25°C, pH 7.4); alpha1-proteinase inhibitor + H2O -> ? (25°C, pH 7.4, cleavage occurs at the Pro357-Met358 bond (wild-type and recombinant Met358 inhibitor) and at the Pro357-Leu358 bond (recombinant mutant M358L inhibitor)); N-chlorosuccinimide-oxidized inhibitor + H2O -> ? (25°C, pH 7.4, cleavage occurs between Glu354 and Ala355)
pH optimum: 5.8 (with 2-aminobenzoyl-Ala-Gly-Leu-Ala-4-nitrobenzylamide as substrate); 6 (with the native alpha1-proteinase inhibitor as substrate); 6.5 (with the recombinant mutant M358L inhibitor as substrate); 7 (with N-chlorosuccinimide-oxidized inhibitor as substrate)
Names used: PsE; Pseudomonas aeruginosa elastase

Saulnier, J.M.; Curtil, F.M.; Duclos, M.C.; Wallach, J.M. Elastolytic activity of Pseudomonas aeruginosa elastase (1989), Biochim. Biophys. Acta, 995, 285-290.
Organisms: Pseudomonas aeruginosa
Protein: lasB (P14756)
Substrates and products: Elastin + H2O -> ? (pH 8.6, 30°C); furylacryloyl-Ala-Leu-Ala + H2O -> ? (pH 8.0, 30°C); furylacryloyl-Ala-Leu-Gly + H2O -> ? (pH 8.0, 30°C); furylacryloyl-Gly-Leu-Ala + H2O -> ? (pH 8.0, 30°C); furylacryloyl-Gly-Leu-Gly + H2O -> ? (pH 8.0, 30°C); pentaalanine + H2O -> Ala-Ala + Ala-Ala-Ala; tetraalanine + H2O -> Ala-Ala + Ala-Ala
KM: 0.16 mM for furylacryloyl-Ala-Leu-Ala; 0.18 mM for furylacryloyl-Ala-Leu-Gly; 0.21 mM for furylacryloyl-Gly-Leu-Ala; 0.23 mM for furylacryloyl-Gly-Leu-Gly; 0.94 mM for pentaalanine; 4.4 mM for tetraalanine
kcat: 7 s-1 for furylacryloyl-Gly-Leu-Gly; 34 s-1 for furylacryloyl-Ala-Leu-Gly; 95 s-1 for furylacryloyl-Gly-Leu-Ala; 144 s-1 for furylacryloyl-Ala-Leu-Ala; 250 s-1 for tetraalanine; 420 s-1 for pentaalanine
Names used: PsE; Pseudomonas aeruginosa elastase

Kocabiyik, S.; Ergin, E.; Turkoglu, S. Effects of metals on elastase from Pseudomonas aeruginosa SES-938-1 (1995), Biol. Trace Elem. Res., 50, 25-31.
Organisms: Pseudomonas aeruginosa, Pseudomonas aeruginosa SES-938-1
Substrates and products: N-succinyl-L-(Ala)3-p-nitroanilide + H2O -> ? (36°C, pH 7.5) [Pseudomonas aeruginosa, Pseudomonas aeruginosa SES-938-1]
Metals and ions: Mn2+ (inhibits activity at 10 mM) [Pseudomonas aeruginosa]; Ni2+ (inhibits activity at 10 mM) [Pseudomonas aeruginosa]; Zn2+ (inhibits activity at 10 mM) [Pseudomonas aeruginosa]
Inhibitors (-): EDTA (complete inactivation at 6 mM) [Pseudomonas aeruginosa]; EGTA (inhibition to a lesser extent than with EDTA) [Pseudomonas aeruginosa]; Mg2+ (at 10 mM the activity is reduced by only 15%) [Pseudomonas aeruginosa]; Mn2+ (complete inhibition at 10 mM) [Pseudomonas aeruginosa]; Ni2+ (complete inhibition at 10 mM) [Pseudomonas aeruginosa]; Zn2+ (complete inhibition at 10 mM) [Pseudomonas aeruginosa]
Names used: Pseudomonas aeruginosa elastase [Pseudomonas aeruginosa]

Kessler, E.; Spierer, A. Inhibition by phosphoramidon of Pseudomonas aeruginosa elastase injected intracorneally in rabbit eyes (1984), Curr. Eye Res., 3, 1075-1078.
Organisms: Pseudomonas aeruginosa
Inhibitors (-): 2-mercaptoacetyl-L-phenyalanyl-L-leucine; phosphoramidon (N-(alpha-L-rhamnopyranosyloxyhydroxyphosphinyl)-L-leucyl-L-tryptophan)
Application: medicine (phosphoramidon, the inhibitor of the enzyme, may prove beneficial in the treatment of Pseudomonas aeruginosa corneal infections)
Names used: Pseudomonas aeruginosa elastase

Spierer, A.; Kessler, E. The effect of 2-mercaptoacetyl-L-phenylalanyl-L-leucine, a specific inhibitor of Pseudomonas aeruginosa elastase, on experimental Pseudomonas keratitis in rabbit eyes (1984), Curr. Eye Res., 3, 645-650.
Organisms: Pseudomonas aeruginosa
Inhibitors (-): 2-mercaptoacetyl-L-phenyalanyl-L-leucine
Application: medicine (the inhibitor of the enzyme, 2-mercaptoacetyl-L-phenyalanyl-L-leucine, has therapeutic potential as an adjunct to antibiotics treatment of Pseudomonas keratitis in rabbits)
Names used: Pseudomonas aeruginosa elastase; Pseudomonas elastase

Jones, A.; Elphick, H.; Pettitt, E.; Everard, M.L.; Evans, G.S. Colistin stimulates the activity of neutrophil elastase and Pseudomonas aeruginosa elastase (2002), Eur. Respir. J., 19, 1136-1141.
Organisms: Pseudomonas aeruginosa
Protein: lasB (P14756)
Substrates and products: BODIPY-casein + H2O -> ?
Activators (+): colistin; erythromycin; no stimulation by ceftazidime and gentamycin; tobramycin
Inhibitors (-): phosphoramidon
Names used: PE; Pseudomonas aeruginosa elastase

Morihara, K.; Tsuzuki, H.; Oda, K. Protease and elastase of Pseudomonas aeruginosa: inactivation of human plasma alpha 1-proteinase inhibitor (1979), Infect. Immun., 24, 188-193.
Organisms: Pseudomonas aeruginosa
Protein: lasB (P14756)
Substrates and products: casein + H2O -> ? (pH 7.4, 40°C); human plasma alpha1-proteinase inhibitor + H2O -> ?
Names used: elastase

Kessler, E.; Israel, M.; Landshman, N.; Chechick, A.; Blumberg, S. In vitro inhibition of Pseudomonas aeruginosa elastase by metal-chelating peptide derivatives (1982), Infect. Immun., 38, 716-723.
Organisms: Pseudomonas aeruginosa
Protein: lasB (P14756) (Habs serotype 1)
Substrates and products: azocasein + H2O -> ? (pH 7.5, 37°C); cartilage + H2O -> ? (major components proteoglycans and collagen); Elastin + H2O -> ? (pH 7.5, 37°C); furylacryloyl-glycyl-L-leucyl-L-alanine + H2O -> furylacryloyl-glycine + L-leucyl-L-alanine (pH 7.5, 25°C)
Inhibitors (-): 2-mercaptoacetyl-Leu-Dphe; 2-mercaptoacetyl-Leu-Phe; 2-mercaptoacetyl-Phe-Leu (at 0.1 mM 96% inhibition with azocasein as substrate, 97% inhibition with elastin as substrate and 97% inhibition with cartilage as substrate, at 0.01 mM 77% inhibition with azocasein as substrate, 33% inhibition with elastin as substrate and 66% inhibition with cartilage as substrate); benzyloxycarbonyl-Gly-NHOH (at 14 mM 98% inhibition with azocasein as substrate, 95% inhibition with elastin as substrate and 95% inhibition with cartilage as substrate, at 1.4 mM 77% inhibition with azocasein as substrate, 84% inhibition with elastin as substrate and 67% inhibition with cartilage as substrate); benzyloxycarbonyl-L-leucine; benzyloxycarbonyl-L-phenylalanine; benzyloxycarbonyl-Leu-NHOH (at 5.0 mM 98% inhibition with azocasein as substrate, 100% inhibition with elastin as substrate and 94% inhibition with cartilage as substrate, at 0.5 mM 76% inhibition with azocasein as substrate, 93% inhibition with elastin as substrate and 57% inhibition with cartilage as substrate); benzyloxycarbonyl-Phe-NHOH; Leu-Phe; Phe-Leu; phosphoryl-L-leucyl-L-phenylalanine (at 0.1 mM 98% inhibition with azocasein as substrate, 94% inhibition with elastin as substrate and 98% inhibition with cartilage as substrate, at 0.01 mM 83% inhibition with azocasein as substrate, 87% inhibition with elastin as substrate and 89% inhibition with cartilage as substrate)
Ki: 0.0002 mM for phosphoryl-L-leucyl-L-phenylalanine (at pH 7.5 and 25°C, with furylacryloyl-glycyl-L-leucyl-L-alanine as substrate); 0.0002 mM for 2-mercaptoacetyl-Phe-Leu (at pH 7.5 and 25°C, with furylacryloyl-glycyl-L-leucyl-L-alanine as substrate); 0.0015 mM for 2-mercaptoacetyl-Leu-Phe (at pH 7.5 and 25°C, with furylacryloyl-glycyl-L-leucyl-L-alanine as substrate); 0.011 mM for benzyloxycarbonyl-Leu-NHOH (at pH 7.5 and 25°C, with furylacryloyl-glycyl-L-leucyl-L-alanine as substrate); 0.021 mM for benzyloxycarbonyl-Phe-NHOH (at pH 7.5 and 25°C, with furylacryloyl-glycyl-L-leucyl-L-alanine as substrate); 0.028 mM for benzyloxycarbonyl-Gly-NHOH (at pH 7.5 and 25°C, with furylacryloyl-glycyl-L-leucyl-L-alanine as substrate); 0.034 mM for 2-mercaptoacetyl-Leu-Dphe (at pH 7.5 and 25°C, with furylacryloyl-glycyl-L-leucyl-L-alanine as substrate); 0.4 mM for Phe-Leu (at pH 7.5 and 25°C, with furylacryloyl-glycyl-L-leucyl-L-alanine as substrate); 1.1 mM for Leu-Phe (at pH 7.5 and 25°C, with furylacryloyl-glycyl-L-leucyl-L-alanine as substrate); 5 mM for benzyloxycarbonyl-L-phenylalanine (at pH 7.5 and 25°C, with furylacryloyl-glycyl-L-leucyl-L-alanine as substrate); 6.2 mM for benzyloxycarbonyl-L-leucine (at pH 7.5 and 25°C, with furylacryloyl-glycyl-L-leucyl-L-alanine as substrate)
Subunits: x * 35000, SDS-PAGE
Molecular weight: 35000 Da (x * 35000, SDS-PAGE)
Storage: -20°C, 0.02 M Tris-hydrochloride, 0.5 mM CaCl2 (pH 7.5), 1 year, less than 10% loss of activity
Application: medicine (2-mercaptoacetyl-L-phenylalanyl-L-leucine represents a class of potent elastase inhibitors that might prove useful in the management of Pseudomonas aeruginosa infections)
Names used: Pseudomonas aeruginosa elastase

Heck, L.W.; Morihara, K.; McRae, W.B.; Miller, E.J. Specific cleavage of human type III and IV collagens by Pseudomonas aeruginosa elastase (1986), Infect. Immun., 51, 115-118.
Organisms: Pseudomonas aeruginosa
Protein: lasB (P14756)
Substrates and products: azocasein + H2O -> ?; elastin-agarose + H2O -> ?; human type III collagen + H2O -> ? (25°C); human type IV collagen + H2O -> ? (25°C)
Subunits: x * 33000, SDS-PAGE
Molecular weight: 33000 Da (x * 33000, SDS-PAGE)
Purification: to homogeneity
Names used: PE; Pseudomonas aeruginosa elastase

Poncz, L.; Jentoft, N.; Ho, M.C.; Dearborn, D.G. Kinetics of proteolysis of hog gastric mucin by human neutrophil elastase and by Pseudomonas aeruginosa elastase (1988), Infect. Immun., 56, 703-704.
Organisms: Pseudomonas aeruginosa
Protein: lasB (P14756)
Substrates and products: hog gastric mucin + H2O -> ?
Names used: Pseudomonas aeruginosa elastase

Bejarano, P.A.; Langeveld, J.P.; Hudson, B.G.; Noelken, M.E. Degradation of basement membranes by Pseudomonas aeruginosa elastase (1989), Infect. Immun., 57, 3783-3787.
Organisms: Pseudomonas aeruginosa
Protein: lasB (P14756)
Substrates and products: azocasein + H2O -> ?; Collagen IV + H2O -> ? (37°C)
Molecular weight: 30000 Da (SDS-PAGE)
Names used: PE; Pseudomonas aeruginosa elastase

Häse, C.C.; Finkelstein, R.A. Comparison of the Vibrio cholerae hemagglutinin/protease and the Pseudomonas aeruginosa elastase (1990), Infect. Immun., 58, 4011-4015.
Organisms: Pseudomonas aeruginosa
Protein: lasB (P14756)
Substrates and products: Elastin + H2O -> ? (37°C); furylacryloyl-Gly-Leu-NH2 + H2O -> furylacryloyl-Gly + Leu-NH2 (pH 7.5, 23-25°C); human fibronectin + H2O -> ?; human lactoferrin + H2O -> ?; ovomucin + H2O -> ?; skim milk -> ?; unnicked heat-labile enterotoxin + H2O -> ?
Metals and ions: Zinc (elastase is a zinc containing metalloprotease)
Inhibitors (-): specific polyclonal rabbit antielastase antiserum; Zincov (zinc chelator)
Subunits: x * 33000, SDS-PAGE
Molecular weight: 33000 Da (x * 33000, SDS-PAGE)
Names used: Pseudomonas aeruginosa elastase

Kawamoto, S.; Shibano, Y.; Fukushima, J.; Ishii, N.; Morihara, K.; Okuda, K. Site-directed mutagenesis of Glu-141 and His-223 in Pseudomonas aeruginosa elastase: catalytic activity, processing, and protective activity of the elastase against Pseudomonas infection (1993), Infect. Immun., 61, 1400-1405.
Organisms: Pseudomonas aeruginosa
Protein: lasB (P14756) (IFO 3455)
Substrates and products: azocasein + H2O -> ? (37°C, pH 8.0); elastin Congo red + H2O -> ? (pH 8.0)
Localisation: membrane (mutants E141D, E141Q, E141G, H223G, H223E, and H223L); periplasm (wild-type)
Variants: E141D (no activity); E141G (no activity); E141Q (no activity); H223E (no activity); H223G (no activity); H223L (no activity)
Subunits: x * 33000, SDS-PAGE, mature elastase; x * 51000, SDS-PAGE, precursor form of elastase
Molecular weight: 33000 Da (x * 33000, SDS-PAGE, mature elastase); 51000 Da (x * 51000, SDS-PAGE, precursor form of elastase)
Cloning: expression of mutants E141D, E141Q, E141G, H223G, H223E, and H223L in Escherichia coli JM109
Application: medicine (the protective activity of elastase mutants against Pseudomonas infections may be useful in producing vaccines)
Names used: Pseudomonas aeruginosa elastase

Wolz, C.; Hohloch, K.; Ocaktan, A.; Poole, K.; Evans, R.W.; Rochel, N.; Albrecht-Gary, A.M.; Abdallah, M.A.; Doring, G. Iron release from transferrin by pyoverdin and elastase from Pseudomonas aeruginosa (1994), Infect. Immun., 62, 4021-4027.
Organisms: Pseudomonas aeruginosa
Protein: lasB (P14756)
Substrates and products: Fe2-transferrin + H2O -> ? (25°C, pH 7.4); transferrin -> ? (25°C, pH 7.4)
Names used: elastase; LasB

Azghani, A.O.; Baker, J.W.; Shetty, S.; Miller, E.J.; Bhat, G.J. Pseudomonas aeruginosa elastase stimulates ERK signaling pathway and enhances IL-8 production by alveolar epithelial cells in culture (2002), Inflamm. Res., 51, 506-510.
Organisms: Pseudomonas aeruginosa
Protein: lasB (P14756)
Application: medicine (Inflammation and consequent lung dysfunction are hallmarks of recurrent Pseudomonas aeruginosa infections in cystic fibrosis lungs. The continued presence of bacterial components, including PE, can evoke an ongoing host inflammatory response by induction of inflammatory cytokinines and chemokinines such as interleukin-8. Although this cytokinine is essential for an effective host defense, continuous neutrophil transmigration and degranulation will damage the lung tissue through neutrophil-derived proteases. Therefore, the use of specific antibody against Pseudomonas elastase as adjuvant therapy along with antibacterial agents can prove an effective approach in the treatment of chronic Pseudomonas aeruginosa infection.)
Names used: PE; Pseudomonas aeruginosa elastase

Kessler, E.; Kennah, H.E.; Brown, S.I. Pseudomonas protease. Purification, partial characterization, and its effect on collagen, proteoglycan, and rabbit corneas (1977), Invest. Ophthalmol. Vis. Sci., 16, 488-497.
Organisms: Pseudomonas aeruginosa
Substrates and products: acetyl-L-alanyl-L-alanyl-L-alanine-methyl ester + H2O -> ?; azocasein + H2O -> ? (pH 7.5, 37°C); orcein-elastin + H2O -> ?
Metals and ions: Mg2+ and Ca2+ at 0.625 mM have no effect on the activity, Mn2+, Co2+, and Fe3+ at 0.625 mM partly inhibit the enzyme, Zn2+ and Cu2+ inhibit the enzyme completely
Inhibitors (-): 1,10-phenanthroline (complete inhibition at 1 mM); Co2+ (50% inhibition at 0.625 mM); Cu2+ (complete inhibition); Fe3+ (75% inhibition at 0.625 mM); L-cysteine (complete inhibition at 1.25 mM); Mn2+ (30% inhibition at 0.625 mM); no inhibition by diisopropylphosphofluoridate at 20 mM; Na2 EDTA (complete inhibition at 10 mM); Zn2+ (complete inhibition)
pH optimum: 7.5
Temperature optimum: 37 °C
Names used: Pseudomonas protease

Kessler, E.; Spierer, A.; Blumberg, S. Specific inhibition of Pseudomonas aeruginosa elastase injected intracorneally in rabbit eyes (1983), Invest. Ophthalmol. Vis. Sci., 24, 1093-1097.
Organisms: Pseudomonas aeruginosa
Protein: lasB (P14756)
Substrates and products: azocasein + H2O -> ?
Inhibitors (-): 2-mercaptoacetyl-L-phenylalanyl-L-leucine (prevents corneal perforation completely); benzyloxycarbonyl-L-leucyl-hydroxamate; phosphoryl-L-leucyl-L-phenylalanine
Specific activity: 55.4 µmol/min/mg
Application: medicine (application of the inhibitors may be helpful in the management of corneal infections with Pseudomonas aeruginosa)
Names used: Pseudomonas aeruginosa elastase

Marquart, M.E.; Caballero, A.R.; Chomnawang, M.; Thibodeaux, B.A.; Twining, S.S.; O'Callaghan, R.J. Identification of a novel secreted protease from Pseudomonas aeruginosa that causes corneal erosions (2005), Invest. Ophthalmol. Vis. Sci., 46, 3761-3768.
Organisms: Pseudomonas aeruginosa, Pseudomonas aeruginosa PA103
Protein: lasB (P14756), Q5XPI6 (lasB (P14756): strain ATCC 19660) [Pseudomonas aeruginosa]; Q5XPI6 [Pseudomonas aeruginosa PA103]
Molecular weight: 18530 Da (mass spectrometry) [Pseudomonas aeruginosa]; 25000 Da (subunit, SDS-PAGE) [Pseudomonas aeruginosa]; 36000 Da (subunit, SDS-PAGE) [Pseudomonas aeruginosa]; 80000 Da (zymography) [Pseudomonas aeruginosa]
Cloning: expression in Escherichia coli [Pseudomonas aeruginosa]
Renaturation: the recombinant protein is denatured with guanidine-HCl [Pseudomonas aeruginosa]
Names used: elastase B [Pseudomonas aeruginosa]; PASP [Pseudomonas aeruginosa]; Pseudomonas aeruginosa small protease [Pseudomonas aeruginosa]

Fukushima, J.; Yamamoto, S.; Morihara, K.; Atsumi, Y.; Takeuchi, H.; Kawamoto, S.; Okuda, K. Structural gene and complete amino acid sequence of Pseudomonas aeruginosa IFO 3455 elastase (1989), J. Bacteriol., 171, 1698-1704.
Organisms: Pseudomonas aeruginosa, Pseudomonas aeruginosa IFO3455
Protein: IFO3455 [Pseudomonas aeruginosa, Pseudomonas aeruginosa IFO3455]
Substrates and products: elastin Congo red + H2O -> ? (pH 7.0) [Pseudomonas aeruginosa, Pseudomonas aeruginosa IFO3455]; hide powder azure + H2O -> ? (pH 7.0) [Pseudomonas aeruginosa, Pseudomonas aeruginosa IFO3455]
Subunits: x * 32926, calculated from amino acid sequence [Pseudomonas aeruginosa]; x * 33000, SDS-PAGE, recombinant protein from Escherichia coli [Pseudomonas aeruginosa]
Molecular weight: 32926 Da (x * 32926, calculated from amino acid sequence) [Pseudomonas aeruginosa]; 33000 Da (x * 33000, SDS-PAGE, recombinant protein from Escherichia coli) [Pseudomonas aeruginosa]
Cloning: expression in Escherichia coli [Pseudomonas aeruginosa]
Names used: Pseudomonas aeruginosa elastase [Pseudomonas aeruginosa]

McIver, K.; Kessler, E.; Ohman, D.E. Substitution of active-site His-223 in Pseudomonas aeruginosa elastase and expression of the mutated lasB alleles in Escherichia coli show evidence for autoproteolytic processing of proelastase (1991), J. Bacteriol., 173, 7781-7789.
Organisms: Pseudomonas aeruginosa
Protein: lasB (P14756)
Substrates and products: azocasein + H2O -> ? (37°C); elastin Congo red + H2O -> ? (pH 7.0, 37°C)
Localisation: periplasm
Variants: H223D (no proteolytic or elastolytic activity); H223Y (no proteolytic or elastolytic activity)
Molecular weight: 33000 Da (SDS-PAGE, mature elastase); 51000 Da (SDS-PAGE, proelastase intermediate); 53000 Da (SDS-PAGE, preproenzyme)
Cloning: expression in Escherichia coli
Names used: Pseudomonas aeruginosa elastase

McIver, K.S.; Olson, J.C.; Ohman, D.E. Pseudomonas aeruginosa lasB1 mutants produce an elastase, substituted at active-site His-223, that is defective in activity, processing, and secretion (1993), J. Bacteriol., 175, 4008-4015.
Organisms: Pseudomonas aeruginosa
Protein: lasB (P14756) (lasB (P14756): mutant strain FRD720; lasB (P14756): mutant strain PDO220)
Substrates and products: azocasein + H2O -> ? (proteolytic activity is 8 to 9fold lower than in the wild-type strain); elastin Congo red + H2O -> ? (elastolytic activity is 14fold lower than in the wild-type strain); elastin Congo red + H2O -> ? (elastolytic activity is 20fold lower than in the wild-type strain)
Molecular weight: 33000 Da (SDS-PAGE, mature elastase); 51000 Da (SDS-PAGE, proelastase); 53600 Da (SDS-PAGE, preproelastase)
Names used: elastase

Thayer, M.M.; Flaherty, K.M.; McKay, D.B. Three-dimensional structure of the elastase of Pseudomonas aeruginosa at 1.5-A resolution (1991), J. Biol. Chem., 266, 2864-2871.
Organisms: Pseudomonas aeruginosa
Protein: lasB (P14756)
Substrates and products: furylacryloyl-Gly-Leu-NH2 + H2O -> ?
Crystal structure: resolved to 1.5 A resolution
Names used: PAE; Pseudomonas aeruginosa elastase

Kessler, E.; Safrin, M. The propeptide of Pseudomonas aeruginosa elastase acts an elastase inhibitor (1994), J. Biol. Chem., 269, 22726-22731.
Organisms: Pseudomonas aeruginosa
Protein: lasB (P14756) (strain 1244)
Substrates and products: azocasein + H2O -> ?
Inhibitors (-): 1,10-phenanthroline (non-specific); 2-mercaptoacetylphenylalanylleucine (specific); EDTA (non-specific); elastase propeptide
Localisation: extracellular; periplasm (synthesis occurs in the periplasm)
Purification: the propeptide-elastase complex
Names used: Pseudomonas aeruginosa elastase